Left side:
- chloride (outside): CHEBI:17996; formula Cl, charge -1; SMILES [Cl-]
- Na(+) [sodium(1+)] (outside): CHEBI:29101; formula Na, charge 1; SMILES [Na+]
Right side:
- chloride (inside): CHEBI:17996; formula Cl, charge -1; SMILES [Cl-]
- Na(+) [sodium(1+)] (inside): CHEBI:29101; formula Na, charge 1; SMILES [Na+]
Reaction SMILES (left to right): [Cl-].[Na+]>>[Cl-].[Na+]
Status: approved, transport across a membrane, chemically balanced.

Enzymes curated in Swiss-Prot (4 proteins, 4 organisms):
- Homo sapiens (Human): SLC12A3, Solute carrier family 12 member 3 (P55017; experimental; PMID:36351028, PMID:36792826)
- Mus musculus (Mouse): Slc12a3, Solute carrier family 12 member 3 (P59158; experimental; PMID:15068971)
- Pseudopleuronectes americanus (Winter flounder) (Pleuronectes americanus): slc12a3, Solute carrier family 12 member 3 (P55019; experimental; PMID:8464884)
- Rattus norvegicus (Rat): Slc12a3, Solute carrier family 12 member 3 (P55018; experimental; PMID:10894798, PMID:8021284)

Literature: PMID:8464884, PMID:22009145, PMID:15068971, PMID:10894798

These participants make up RHEA:73887: chloride(out) + Na(+)(out) = chloride(in) + Na(+)(in)
Cross-references: Reactome R-HSA-426130.3
